Relations of Homo sapiens RCOR1 in Comparative Toxicogenomics Database, through Pathway Commons
This database curates links between chemicals and genes. Its gene-to-gene pairs are inferred by rule, often only because both genes are linked to the same chemical, so the cited papers may not show a direct effect.

RCOR1 changes the state of MLH1 [PMID 25043185].
RCOR1 controls expression of IL6 [PMID 24771768]; MLH1 [PMID 25043185].
RCOR1 has its state changed by ADIPOQ [PMID 19081562, 24771768]; AKR1C3 [PMID 19010312, 20036328, 24771768]; AQP7 [PMID 11972053, 32406909]; AQP9 [PMID 11972053, 19341753, 32406909]; AS3MT [PMID 28537708, 32406909]; BMP15 [PMID 22366471, 24771768]; BMP2 [PMID 23313114, 24771768]; CGA [PMID 19501113, 20378682, 22451503, 24771768]; CGB3 [PMID 8263139, 18191855, 19368227, 20130263, 22429990, 22461451 and 2 more]; CGB5 [PMID 8263139, 18191855, 19368227, 20130263, 22429990, 22461451 and 2 more]; CGB8 [PMID 8263139, 18191855, 19368227, 20130263, 22429990, 22461451 and 2 more]; COMT [PMID 15288375, 24771768]; CTSL [PMID 23968587, 32406909]; CYP19A1 [PMID 9435150, 16024248, 16030167, 16054388, 16569475, 21259292 and 4 more]; CYP1A1 [PMID 24771768, 31374317]; CYP2C19 [PMID 9714305, 24771768]; ESR1 [PMID 16061840, 24771768]; ESRRA [PMID 20351196, 24771768]; FGF8 [PMID 24771768]; FGF9 [PMID 22798350, 24771768]; FSHB [PMID 8263139, 17028438, 18535249, 19081562, 19501113, 22067323 and 12 more]; GDF9 [PMID 22366471, 24771768]; GSTO1 [PMID 16930657, 32406909]; HSD17B1 [PMID 16054388, 18855374, 24771768]; HSD17B12 [PMID 16166196, 17280614, 17641292, 24771768].
RCOR1 has its state changed by HSD17B2 [PMID 16054388, 24771768]; HSD17B4 [PMID 16054388, 24771768]; HSD17B7 [PMID 16054388, 24771768]; IGF1 [PMID 17656051, 19081562, 21239528, 21315524, 22798350, 23152920 and 2 more]; IGF2 [PMID 24055520, 24771768]; LHB [PMID 8263139, 19394185, 23433069, 24771768]; NAMPT [PMID 23315983, 24771768]; PNP [PMID 12928150, 19248796, 32406909]; PRL [PMID 2943108, 12650681, 24771768]; SLCO1B1 [PMID 16479312, 32406909]; SULT1E1 [PMID 24771768]; TGFB1 [PMID 18635743, 24771768]; TNF [PMID 16030167, 24771768].
RCOR1 is affected by 17beta-estradiol [PMID 24771768]; 2,2',4,4'-Tetrabromodiphenyl ether [PMID 31675489]; 2,4,6-tribromophenol [PMID 31675489]; 2,4-dibromophenyl 2,4,6-tribromophenyl ether [PMID 31675489]; 3,3',5,5'-tetrabromobisphenol A [PMID 31675489]; FR900359 [PMID 37730182]; Resveratrol [PMID 24771768]; aristolochic acid A [PMID 33212167]; arsenite(3-) [PMID 32406909]; benzo[a]pyrene diol epoxide I [PMID 19150397, 20382639]; bisphenol A [PMID 31601247]; caffeine [PMID 35688186]; cisplatin [PMID 27594783]; deoxynivalenol [PMID 31863870]; dicrotophos [PMID 28302478]; doxorubicin [PMID 29803840]; folic acid [PMID 21867686, 25629700]; fulvestrant [PMID 24771768, 31601247]; ivermectin [PMID 32959892]; paracetamol [PMID 22230336, 29067470]; perfluorooctanoic acid [PMID 26879310]; tamoxifen [PMID 14699072]; urethane [PMID 28818685]; valproic acid [PMID 23527032, 29154799].
RCOR1 is in a complex with G3BP1; IL6; KDM1A [PMID 11102443, 11171972, 11207365, 12032298, 12493763, 12700765 and 3 more].